MNXR168941: sn-1 acyl-lipid omega-3 desaturase (ferredoxin)

Reaction: 2 oxidized [2Fe-2S]-[ferredoxin] (MNXM1089881) + a 1-[(6Z,9Z,12Z,15Z)-octadectetraenoyl]-2-acyl-glycerolipid (MNXM729446) + 2 H2O (WATER) = 2 reduced [2Fe-2S]-[ferredoxin] (MNXM1089882) + a 1-[(6Z,9Z,12Z)-octadectrienoyl]-2-acyl-glycerolipid (MNXM729155) + O2 (MNXM735438)
Not balanced or not checked.
Compounds:
- oxidized [2Fe-2S]-[ferredoxin] (MNXM1089881; rheaG:10000)
- a 1-[(6Z,9Z,12Z,15Z)-octadectetraenoyl]-2-acyl-glycerolipid (MNXM729446; chebi:87024), C22H32O5*2, charge 0, SMILES [*]OC[C@@H](COC(=O)CCCC/C=C\C/C=C\C/C=C\C/C=C\CC)OC([*])=O
- H2O (WATER; mnx:WATER), H2O, charge 0, SMILES [H]O[H]
- reduced [2Fe-2S]-[ferredoxin] (MNXM1089882; rheaG:10001)
- a 1-[(6Z,9Z,12Z)-octadectrienoyl]-2-acyl-glycerolipid (MNXM729155; chebi:87017), C22H34O5*2, charge 0, SMILES [*]OC[C@@H](COC(=O)CCCC/C=C\C/C=C\C/C=C\CCCCC)OC([*])=O
- O2 (MNXM735438; chebi:15379), O2, charge 0, SMILES O=O
EC numbers: 1.14.19.36 (sn-1 acyl-lipid omega-3 desaturase (ferredoxin))

The same reaction in each source database:
- Rhea 46788: a 1-[(6Z,9Z,12Z)-octadectrienoyl]-2-acyl-glycerolipid + 2 reduced [2Fe-2S]-[ferredoxin] + O2 + 2 H(+) = a 1-[(6Z,9Z,12Z,15Z)-octadectetraenoyl]-2-acyl-glycerolipid + 2 oxidized [2Fe-2S]-[ferredoxin] + 2 H2O
